MNXR204727: reaction in the MetaNetX namespace

Reaction: (9Z,12Z,15Z,18Z,21Z)-tetracosapentaenoyl-CoA + diphosphate + H(+) + AMP = 9,12,15,18,21-Tetracosapentaenoic acid + ATP + CoA
Mass and charge balanced.

The same reaction in each source database:
- VMH FACOAL245_2: ATP + Coenzyme A + tetracosapentaenoic acid, n-3 => AMP + Diphosphate + tetracosapentaenoyl coenzyme A, n-3
- VMH HMR_2986: ATP + Coenzyme A + tetracosapentaenoic acid, n-3 => AMP + Diphosphate + tetracosapentaenoyl coenzyme A, n-3
